Reaction: H2O + 6-Acetamido-2-oxohexanoate <-> Acetate + 6-Amino-2-oxohexanoate (SABIO-RK)
Pathways: Lysine degradation; Metabolic pathways
KEGG Reaction: R04174